Caption: Sphingolipidoses affect enzymes from the sphingolipid degradation pathway. Metabolic steps in the sphingolipid degradation pathway affected by the mutations in the enzymes identified as the underlying cause of the respected lysosomal storage diseases.
Paper: Lysosphingolipids and sphingolipidoses: psychosine in Krabbe disease. Stefka Spassieva, et al. J Neurosci Res. ;94(11):974-981. PMC5027979, F1
Pathway figure: Sphingolipidoses affect enzymes from the sphingolipid degradation pathway
